RTL1 (retrotransposon-like 1)
Signalling relations curated in SPIKE. Organism: Homo sapiens.

- Interacts with: GPR143 (IP) [PMID 19717472]